Drug: Erythromycin lactobionate and colistin sodium methanesulfonate
KEGG drug D04099
Also called: Ecolicin (TN)

Properties:
Component: Erythromycin lactobionate, Colistin sodium methanesulfonate

Efficacy:
Antibacterial (ophthalmic)

Classification:
Therapeutic category of drugs in Japan > 1  Agents affecting nervous system and sensory organs > 13  Agents affecting sensory organs > 131  Ophthalmic agents > 1319  Others
Antimicrobials > Antibacterials > Protein biosynthesis inhibitor > Macrolide

Comment:
Therapeutic category: 1319
Product: D04099<JP>

Cross-references:
PubChem: 17398025
